Ketosteroids
Rodentia, Comparative Toxicogenomics Database, MeSH D007664

Interactions in context:
- [HSD11B1 protein results in increased metabolism of Ketosteroids] which results in increased chemical synthesis of Corticosterone (PMID 22178014)
